Alkylation repair homologs
Organism: Homo sapiens
Source: HGNC, mainclass

Members (9):
ALKBH1, ALKBH2, ALKBH3, ALKBH4, ALKBH5, ALKBH6, ALKBH7, ALKBH8, FTO